Octadecaneuropeptide ODN Protects Astrocytes against Hydrogen Peroxide-Induced Apoptosis via a PKA/MAPK-Dependent Mechanism
The Octadecaneuropeptide ODN Protects Astrocytes against Hydrogen Peroxide-Induced Apoptosis via a PKA/MAPK-Dependent Mechanism. Yosra Hamdi, et al. PLoS One. 2012;7(8):e42498. PMC3424241, F8

ODN activates both adenylyl cyclase (AC) and phospholipase C (PLC) in astrocytes, however only the cAMP-dependent protein kinase A (PKA) pathway is involved in the effect of ODN on cell survival. ODN stimulates phosphorylation of extracellular regulated kinase (ERK) in a PKA-dependent manner. Downstream, ODN activates the expression of the anti-apoptotic gene Bcl-2, stimulates glutathione (GSH) formation and abolishes H2O2-induced decrease of mitochondrial potential (Ψm) via the formation of highly reactive oxygen species (ROS), the inhibition of Bcl-2 and the stimulation of the pro-apoptotic gene Bax. Finally, ODN prevents H2O2-evoked activation of caspase-3 leading to astrocyte death. Cyt c, cytochrome c; DAG, diacylglycerol; IP3, inositol trisphosphate; H89, protein kinase A inhibitor; MEK, mitogen-activated protein kinase kinase; PKC, protein kinase C; U0126, MAP kinase kinase inhibitor. +, activation; –, inhibition.

Text mining of the figure suggests these Homo sapiens genes: MAP2K2, HMOX2, PLCB1, PRKAR2B, PRKCG, MAPK3, MAPK1, PRKAR1B, PLCB4, PLCB2, PLCZ1, BCL2, PLCD1, PLCG1, MAP2K1, PLCE1, ADCY2, ADCY1, PRKCQ, ADCY8, ADCY7, PRKACB, ADCY9, ADCY10, PRKAR2A, PLCG2, PRKCI, ADCY3, PLCB3, PLCD4, PRKCA, ADCY4, ADCY5, PRKACA, PRKCH, PRKD3, PRKACG, PRKAR1A, ADCY6, PRKCE, PRKCB, PRKCZ, PLCD3, PRKCD
